pyruvate fermentation to (R)-lactate

Organism: Arabidopsis thaliana
Source: AraCyc PMN 17

Steps:
1. pyruvate + NADH + H+ <=> (R)-lactate + NAD+ (EC 1.1.1.28; DLACTDEHYDROGNAD-RXN)
   enzyme: D-lactate dehydrogenase, encoded by AT2G45630

Genes (1): AT2G45630

Identifier: PWY-8274
Pathway class: pyruvate fermentation to lactate

Summary:
Supporting evidence for this pathway in Arabidopsis thaliana col: This pathway is on the list of Accept-If-Predicted Pathways (AIPP) generated for the COMET project, which includes pathways that are present widely throughout the plant kingdom. The AIPP list contains pathways that are automatically accepted if they are predicted for any plant species database. However, AIPP pathways are not automatically imported into databases if they are not predicted by the Pathologic program. Summary from MetaCyc: Pyruvate, the final product of glycolysis, is often converted to lactate in the absence of oxygen. The reaction helps the organism alleviate excess of reducing power in the form of NADH. The enzyme described in this pathway, EC 1.1.1.28, which forms (R)-lactate, is found many organisms, including lactic acid bacteria.
